One subsystem of Capuani2015 - Human Core Catabolic Network (BioModels MODEL1506170000), a genome-scale metabolic model of Homo sapiens: 3 reactions and 4 genes.

1. asparagine synthase (glutamine-hydrolysing) modified, EC 6.3.5.4
   L-Aspartate + L-Glutamine + 2 ATP + 2 H2O => L-Asparagine + L-Glutamate + 2 ADP + 2 H+ + 2 Phosphate  (model)
   Genes: (440.1) or (440.3) or (440.2)

2. aspartate transaminase, EC 2.6.1.1
   2-Oxoglutarate + L-Aspartate <=> L-Glutamate + Oxaloacetate  (model)
   Genes: 2805.1

3. Arginine production from glutammate and aspartate
   L-Glutamate + L-Glutamine + L-Aspartate + 5 ATP + 3 H2O + CO2 + NADPH => L-Arginine + Fumarate + 2-Oxoglutarate + 5 ADP + 5 Phosphate + 5 H+ + NADP+  (model)

Subsystem: Alanine and Aspartate Metabolism